# GLS2
Organism: Homo sapiens
Protein name: Glutaminase liver isoform, mitochondrial

Receptors in cell-cell communication lists:
- GRM1 (Metabotropic glutamate receptor 1): listed by Pavlicev 2017
- GRM2 (Metabotropic glutamate receptor 2): listed by Pavlicev 2017
- GRM3 (Metabotropic glutamate receptor 3): listed by Pavlicev 2017
- GRM4 (Metabotropic glutamate receptor 4): listed by Pavlicev 2017
- GRM5 (Metabotropic glutamate receptor 5): listed by Pavlicev 2017
- GRM6 (Metabotropic glutamate receptor 6): listed by Pavlicev 2017
- GRM7 (Metabotropic glutamate receptor 7): listed by Pavlicev 2017
- GRM8 (Metabotropic glutamate receptor 8): listed by Pavlicev 2017